iNRG857_1313: siderophore biosynthesis
Organism: Escherichia coli O83:H1 str. NRG 857C
1 reaction and 1 gene.

1. Salicylate synthase (SALSYN), EC 4.2.99.21
   Isochorismate -> Pyruvate + Salicylate  (cytosol)
   Genes: NRG857_09865